Possible Homo sapiens genes, matched automatically to the figure's text: TPMT, TG, TIMP1, XDH

Caption: A simplified schematic of the thiopurine metabolic pathway. AO, aldehyde oxidase; AZA, azathioprine; MeMP, methylmercaptopurine; MP, mercaptopurine; TGMP, thioguanine monophosphate; TGN, thioguanine nucleotide; TIMP, thioinosine monophosphate; TPMT, thiopurine-S-methyltransferase; TUA, thiouric acid; XDH, xanthine dehydrogenase.
Paper: Optimizing the use of thiopurines in inflammatory bowel disease. Rishi M. Goel, et al. Ther Adv Chronic Dis. 2015 May;6(3):138-146. PMC4416969, Figure 1
Pathway figure: A simplified schematic of the thiopurine metabolic pathway
